MNXR185970: reaction in the MetaNetX namespace

Reaction: 4alpha-carboxy-4beta,14alpha-dimethyl-9beta,19-cyclo-5alpha-ergost-24(24(1))-en-3beta-ol + 2 FERRICYTOCHROME-B5 + H2O = 4alpha-formyl,4beta,14alpha-dimethyl-9beta,19-cyclo-5alpha-ergost-24(24(1))-en-3beta-ol + 2 FERROCYTOCHROME-B5 + O2
Not balanced or not checked.
Compounds:
- 4alpha-carboxy-4beta,14alpha-dimethyl-9beta,19-cyclo-5alpha-ergost-24(24(1))-en-3beta-ol (MNXM10245; chebi:142916), C31H49O3, charge -1, SMILES C=C(CC[C@@H](C)[C@H]1CC[C@@]2(C)[C@@H]3CC[C@H]4[C@](C)(C(=O)[O-])[C@@H](O)CC[C@@]45C[C@@]35CC[C@]12C)C(C)C
- FERRICYTOCHROME-B5 (MNXM726595; seedM:cpd27029), C34H30FeN4O4*, charge -1, SMILES [*][Fe-]123N4C5=CC6=C(C=C)C(C)=C(C=C7C(C)=C(CCC(=O)[O-])C(=[N+]71)[CH+]C1=C(CCC(=O)[O-])C(C)=C(C=C4C(C=C)=C5C)N12)N63
- H2O (WATER; mnx:WATER), H2O, charge 0, SMILES [H]O[H]
- 4alpha-formyl,4beta,14alpha-dimethyl-9beta,19-cyclo-5alpha-ergost-24(24(1))-en-3beta-ol (MNXM726077; chebi:142918), C31H50O2, charge 0, SMILES C=C(CC[C@@H](C)[C@H]1CC[C@@]2(C)[C@@H]3CC[C@H]4[C@](C)(C=O)[C@@H](O)CC[C@@]45C[C@@]35CC[C@]12C)C(C)C
- FERROCYTOCHROME-B5 (MNXM726613; seedM:cpd27031), C34H30FeN4O4*, charge -2, SMILES [*][Fe-2]123N4C5=CC6=C(C=C)C(C)=C(C=C7C(C)=C(CCC(=O)[O-])C(=[N+]71)[CH+]C1=C(CCC(=O)[O-])C(C)=C(C=C4C(C=C)=C5C)N12)N63
- O2 (MNXM735438; chebi:15379), O2, charge 0, SMILES O=O

The same reaction in each source database:
- ModelSEED rxn44857: O2 + H+ + 4alpha-formyl,4beta,14alpha-dimethyl-9beta,19-cyclo-5alpha-ergost-24(241)-en-3beta-ol + 2 FERROCYTOCHROME-B5 = H2O + 4alpha-carboxy-4beta,14alpha-dimethyl-9beta,19-cyclo-5alpha-ergost-24(241)-en-3beta-ol + 2 FERRICYTOCHROME-B5
